MNXR99192: Fatty acid CoA ligase n C240 peroxisomal

Reaction: tetracosanoyl-CoA + diphosphate + AMP = Tetracosanoate n C240 + ATP + CoA
Not balanced or not checked.
Compounds:
- tetracosanoyl-CoA (MNXM1104012; chebi:65052), C45H78N7O17P3S, charge -4, SMILES CCCCCCCCCCCCCCCCCCCCCCCC(=O)SCCNC(=O)CCNC(=O)[C@H](O)C(C)(C)COP(=O)([O-])OP(=O)([O-])OC[C@H]1O[C@@H](N2C=NC3=C2N=CN=C3N)[C@H](O)[C@@H]1OP(=O)([O-])[O-]
- diphosphate (MNXM11; chebi:33019), HO7P2, charge -3, SMILES [H]OP(=O)([O-])OP(=O)([O-])[O-]
- AMP (MNXM728294; chebi:456215), C10H12N5O7P, charge -2, SMILES NC1=NC=NC2=C1N=CN2[C@@H]1O[C@H](COP(=O)([O-])[O-])[C@@H](O)[C@H]1O
- Tetracosanoate n C240 (MNXM114383; biggM:ttc)
- ATP (MNXM3; chebi:30616), C10H12N5O13P3, charge -4, SMILES NC1=NC=NC2=C1N=CN2[C@@H]1O[C@H](COP(=O)([O-])OP(=O)([O-])OP(=O)([O-])[O-])[C@@H](O)[C@H]1O
- CoA (MNXM727276; chebi:57287), C21H32N7O16P3S, charge -4, SMILES CC(C)(COP(=O)([O-])OP(=O)([O-])OC[C@H]1O[C@@H](N2C=NC3=C2N=CN=C3N)[C@H](O)[C@@H]1OP(=O)([O-])[O-])[C@@H](O)C(=O)NCCC(=O)NCCS

The same reaction in each source database:
- BiGG FACOAL240p (Fatty acid CoA ligase n C240 peroxisomal): AMP C10H12N5O7P + Diphosphate + Tetracosanoyl CoA   n C240CoA  C45H78N7O17P3S = ATP C10H12N5O13P3 + Coenzyme A + Tetracosanoate  n C240  C24H47O2
